Participants:
- 3-O-(5'-adenylyl)-L-threonyl-[protein]: GENERIC:13847; reactive part L-threonine-O-adenyl residue (CHEBI:138113)
- H2O [water]: CHEBI:15377; formula H2O, charge 0; SMILES O
- L-threonyl-[protein]: GENERIC:11060; reactive part L-threonine residue (CHEBI:30013)
- AMP [adenosine 5'-monophosphate(2−)]: CHEBI:456215; formula C10H12N5O7P, charge -2; SMILES Nc1ncnc2c1ncn2[C@@H]1O[C@H](COP(=O)([O-])[O-])[C@@H](O)[C@H]1O
- H(+) [hydron]: CHEBI:15378; formula H, charge 1; SMILES [H+]
Reaction SMILES (left to right): *N[C@H](C(*)=O)[C@@H](C)OP(=O)([O-])OC[C@H]1O[C@@H](N2C=NC3=C2N=CN=C3N)[C@H](O)[C@@H]1O.[H]O[H]>>*N[C@H](C(*)=O)[C@@H](C)O.NC1=NC=NC2=C1N=CN2[C@@H]1O[C@H](COP(=O)([O-])[O-])[C@@H](O)[C@H]1O.[H+]
Status: approved, chemically balanced.

Enzymes curated in Swiss-Prot (22 proteins, 22 organisms):
- Cricetulus griseus (Chinese hamster) (Cricetulus barabensis griseus): FICD, Protein adenylyltransferase FICD (A0A061I403; experimental; PMID:27918543)
- Drosophila melanogaster (Fruit fly): Fic, Protein adenylyltransferase Fic (Q8SWV6; experimental; PMID:29089387)
- Aedes aegypti (Yellowfever mosquito) (Culex aegypti): AAEL005383, Protein adenylyltransferase Fic (Q17A75; by similarity)
- Caenorhabditis briggsae: fic-1, Protein adenylyltransferase fic-1 (A8X181; by similarity)
- Caenorhabditis elegans: fic-1, Protein adenylyltransferase fic-1 (Q23544; by similarity)
- Culex quinquefasciatus (Southern house mosquito) (Culex pungens): CPIJ001789, Protein adenylyltransferase Fic (B0W429; by similarity)
- Drosophila ananassae (Fruit fly): GF14521, Protein adenylyltransferase Fic (B3MK83; by similarity)
- Drosophila erecta (Fruit fly): GG10411, Protein adenylyltransferase Fic (B3N5J3; by similarity)
- Drosophila grimshawi (Hawaiian fruit fly) (Idiomyia grimshawi): GH10751, Protein adenylyltransferase Fic (B4JBN5; by similarity)
- Drosophila mojavensis (Fruit fly): GI11595, Protein adenylyltransferase Fic (B4KFW6; by similarity)
- Drosophila persimilis (Fruit fly): GL25530, Protein adenylyltransferase Fic (B4GJC1; by similarity)
- Drosophila pseudoobscura pseudoobscura (Fruit fly): GA21854, Protein adenylyltransferase Fic (Q29JP8; by similarity)
- Drosophila sechellia (Fruit fly): GM18629, Protein adenylyltransferase Fic (B4I1V5; by similarity)
- Drosophila simulans (Fruit fly): GD23409, Protein adenylyltransferase Fic (B4Q4M7; by similarity)
- Drosophila virilis (Fruit fly): GJ12914, Protein adenylyltransferase Fic (B4LQT7; by similarity)
- Drosophila willistoni (Fruit fly): GK14760, Protein adenylyltransferase Fic (B4MUQ2; by similarity)
- Drosophila yakuba (Fruit fly): GE13868, Protein adenylyltransferase Fic (B4P0E1; by similarity)
- Homo sapiens (Human): FICD, Protein adenylyltransferase FICD (Q9BVA6; by similarity)
- Mus musculus (Mouse): Ficd, Protein adenylyltransferase FICD (Q8BIX9; by similarity)
- Nematostella vectensis (Starlet sea anemone): v1g194069, Protein adenylyltransferase Fic (A7SVT1; by similarity)
- Rattus norvegicus (Rat): Ficd, Protein adenylyltransferase FICD (Q6AY47; by similarity)
- Xenopus tropicalis (Western clawed frog) (Silurana tropicalis): ficd, Protein adenylyltransferase FICD (B4F6I5; by similarity)

Literature: PMID:27918543

These participants make up RHEA:55932: 3-O-(5'-adenylyl)-L-threonyl-[protein] + H2O = L-threonyl-[protein] + AMP + H(+)
